Pathway figure: Application of biodegradable implants in pediatric orthopedics: shifting from absorbable polymers to biodegradable metals
Paper: Application of biodegradable implants in pediatric orthopedics: shifting from absorbable polymers to biodegradable metals. Yunan Lu, et al. Bioact Mater. 2025 Aug;50(NA). PMC12008652, F7
Automatic matches of the figure's words to Homo sapiens gene names (unchecked): RUNX2, BMP2, SMAD1, PTH, TRPM7

Caption: (a) The cellular response of Zn ions to surrounding bone environment, including that Zn promotes osteoblast cell development, proliferation, and mineralization; Zn prevents osteoclastic bone resorption by inhibiting the development of osteoclast-like cells induced by various bone-resorbing agents. The function of Zn in promoting bone formation is to increase protein synthesis in the translational phase by inducing aminoacyl-tRNA synthetase in osteoblastic cells. Reproduced with permission from Ref. [140]. Copyright 2009, Springer. (b) Zn2+ enters hBMSCs via two cell receptors, TRPM9 and GPR39, then activates cAMP-PKA signaling pathway and triggers intracellular Ca2+ response. Reproduced with permission from Ref. [141]. Copyright 2017, American Chemical Society. (c) Zn contributes to the bone morphogenetic protein-2 (BMP-2) signaling pathway in osteoblasts. Reproduced with permission from Ref. [141]. Copyright 2018, The Korean Nutrition Society. (d) the osteogenic activity of Zn-based alloys verified by rat femoral condyle defect repair model, rabbit femoral shaft fracture model, rat calvarial critical-sized bone defect model, and beagle canine mandibular fracture model. Reproduced with permission from Refs. [61,[147], [148], [149]]. Copyright 2019, Springer Nature. Copyright 2019, Elsevier. Copyright 2020, Elsevier. Copyright 2021, Elsevier. (e) ALP/ARS staining and activity in hBMSCs after 1 day of culture (scale bar = 20 μm). Reproduced with permission from Ref. [141]. Copyright 2017, American Chemical Society. (f) Biodegradation and osteogenesis of the Zn foils in mice femoral condyle during 6 months post-surgery. Reproduced with permission from Ref. [146]. Copyright 2023, Wiley-VCH GmbH
